Unassigned in Shigella dysenteriae Sd197
Subsystem of iSDY_1059, a genome-scale metabolic model of Shigella dysenteriae Sd197. It holds 21 reactions and 25 genes.

1. Aconitate isomerase (spontaneous) (ACONIs), EC 5.3.3.7
   Trans-Aconitate ⇌ Cis-Aconitate  (cytosol)
   Genes: none (spontaneous)

2. Trans-aconitate methyltransferase (ACONMT), EC 2.1.1.144
   Trans-Aconitate + S-Adenosyl-L-methionine → E-3-carboxy-2-pentenedioate 6-methyl ester + S-Adenosyl-L-homocysteine  (cytosol)
   Genes: SDY_1625

3. Apolipoprotein N-acyltransferase (phosphatidylethanolamine, periplasm) (ALPATE160pp)
   Applipoprotein + Phosphatidylethanolamine (dihexadecanoyl, n-C16:0) → 2-Acyl-sn-glycero-3-phosphoethanolamine (n-C16:0) + Lipoprotein  (periplasm)
   Genes: lnt and lpp

4. Apolipoprotein N-acyltransferase (phosphatidylglycerol, periplasm) (ALPATG160pp)
   Applipoprotein + Phosphatidylglycerol (dihexadecanoyl, n-C16:0) → 2-Acyl-sn-glycero-3-phosphoglycerol (n-C16:0) + Lipoprotein  (periplasm)
   Genes: lnt and lpp

5. Cyanide sulfurtransferase (CYANST), EC 2.8.1.1
   Hydrogen cyanide + Thiosulfate → H+ + Sulfite + Thiocyanate  (cytosol)
   Genes: glpE

6. DsbA protein reoxidation reaction (aerobic) (DSBAO1)
   Periplasmic protein disulfide isomerase I (reduced) [periplasm] + Ubiquinone-8 [cytosol] → Periplasmic protein disulfide isomerase I (oxidized) [periplasm] + Ubiquinol-8 [cytosol]
   Genes: dsbA and dsbB

7. DsbA protein reoxidation reaction (anaerobic) (DSBAO2)
   Periplasmic protein disulfide isomerase I (reduced) [periplasm] + Menaquinone 8 [cytosol] → Periplasmic protein disulfide isomerase I (oxidized) [periplasm] + Menaquinol 8 [cytosol]
   Genes: dsbA and dsbB

8. DsbC:glutathione thiotransferase (DSBCGT)
   Protein disulfide isomerase II (oxidized) + 2 Reduced glutathione → Protein disulfide isomerase II (reduced) + Oxidized glutathione  (periplasm)
   Genes: dsbC

9. DsbD reductase (DSBDR)
   Fused thiol:disulfide interchange protein (oxidized) + Reduced thioredoxin → Fused thiol:disulfide interchange protein (reduced) + Oxidized thioredoxin  (cytosol)
   Genes: (dsbD and trxC) or (dsbD and trxA)

10. Flavodoxin reductase (NADPH) (FLDR2)
   2 Flavodoxin semi oxidized + NADPH → 2 Flavodoxin reduced + H+ + NADP+  (cytosol)
   Genes: (fldA and fpr) or (fldB and fpr)

11. Carbamate kinase (CBMKr), EC 2.7.2.2
   ATP + CO2 + Ammonium ⇌ ADP + Carbamoyl phosphate + 2 H+  (cytosol)
   Genes: ybcF

12. Glutaredoxin reductase (GRXR), EC 1.8.4.2
   Glutaredoxin (oxidized) + 2 Reduced glutathione → Glutaredoxin (reduced) + Oxidized glutathione  (cytosol)
   Genes: grxB or grxC or ydhD or grxA

13. Glutathione peridoxase (GTHPi_copy1), EC 1.11.1.9
   2 Reduced glutathione + Hydrogen peroxide → Oxidized glutathione + 2 H2O  (cytosol)
   Genes: btuE

14. HCO3 equilibration reaction (HCO3E), EC 4.2.1.1
   CO2 + H2O ⇌ H+ + Bicarbonate  (cytosol)
   Genes: yadF

15. Oxamate transcarbamoylase (OXAMTC), EC 2.1.3.5
   Oxalureate + Phosphate → Carbamoyl phosphate + Oxamate  (cytosol)

16. Hydrogen peroxide reductase (thioredoxin) (THIORDXi), EC 1.11.1.15, 1.11.1.16
   Hydrogen peroxide + Reduced thioredoxin → 2 H2O + Oxidized thioredoxin  (cytosol)
   Genes: (bcp and trxA) or (bcp and trxC) or btuE

17. Superoxide dismutase (SPODM), EC 1.15.1.1
   2 H+ + 2 Superoxide anion → Hydrogen peroxide + O2  (cytosol)
   Genes: sodA or sodB Closed in the default model.

18. Superoxide dismutase (SPODMpp), EC 1.15.1.1
   2 H+ + 2 Superoxide anion → Hydrogen peroxide + O2  (periplasm)
   Genes: sodC Closed in the default model.

19. Uricase (URIC), EC 1.7.3.3
   2 H2O + O2 + Urate → Allantoin + CO2 + Hydrogen peroxide  (cytosol)

20. Selenophosphate synthase (SELNPS), EC 2.7.9.3
   ATP + H2O + Selenide → AMP + Phosphate + Selenophosphate  (cytosol)
   Genes: selD

21. Flavodoxin reductase (NADPH) (FLDR), EC 1.19.1.1
   Flavodoxin (oxidized) - obsolete + H+ + NADPH → Flavodoxin (reduced) - obsolete + NADP+  (cytosol)
   Genes: (fldA and fpr) or (fldB and fpr)

Genes: SDY_1625, lnt, lpp, glpE, dsbA, dsbB, dsbC, dsbD, trxC, trxA, fldA, fpr, fldB, ybcF, grxB, grxC, ydhD, grxA, btuE, yadF, bcp, sodA, sodB, sodC, selD